# 6-hydroxyhexanoate:NADP+ oxidoreductase
KEGG reaction R05231

## Equation
6-Hydroxyhexanoic acid + NADP+ <=> Adipate semialdehyde + NADPH + H+

## Compounds
* NADPH (C00005, C21H30N7O17P3)
* NADP+ (C00006, C21H29N7O17P3)
* H+ (C00080, H)
* Adipate semialdehyde (C06102, C6H10O3)
* 6-Hydroxyhexanoic acid (C06103, C6H12O3)

## Substrate-product pairs
* NADPH / NADP+ (RC00001)
* Adipate semialdehyde / 6-Hydroxyhexanoic acid (RC00087)

## Pathways
* Caprolactam degradation (map00930)
* Microbial metabolism in diverse environments (map01120)
* Degradation of aromatic compounds (map01220)

## Enzymes
* alcohol dehydrogenase (NADP+) (EC 1.1.1.2)

## Orthologs
* alcohol dehydrogenase (NADP+) (AKR1A1, adh, K00002): human AKR1A1; budding yeast ADH7, ADH6; Arabidopsis AKR4C10, AT5G01670

## Cross-references
* RHEA: 31270
